PMID:25162227mouseAff3 LN
Organism: Mus musculus
Type: Gene Ontology causal activity model
Gene products: Aff3, Mdga2

Activities in causal order:
1. DNA-binding transcription factor activity, enabled by Aff3 [direct assay, mutant phenotype: PMID 25162227]
   input: Mdga2 [PMID 25162227]
   part of: regulation of DNA-templated transcription [PMID 25162227]
2. double-stranded DNA binding, enabled by Aff3 [direct assay: PMID 25162227]
   part of: regulation of DNA-templated transcription [PMID 25162227]
3. regulation of DNA-templated transcription
   input: Mdga2 [PMID 25162227]
   is causally upstream of, positive effect (+) step 4 (neuron migration) [direct assay: PMID 25162227]
4. neuron migration
   occurs in: brain [PMID 25162227]
5. activity of Mdga2 [direct assay: PMID 25162227]
   is causally upstream of or within step 6 (neuron migration) [direct assay: PMID 25162227]
6. neuron migration
   occurs in: brain [PMID 25162227]